Phenylpropanoid pathway, modified according to previous studies
Maize ZmFNSI Homologs Interact with an NLR Protein to Modulate Hypersensitive Response. Yu-Xiu Zhu, et al. Int J Mol Sci. 2020 Apr;21(7):2529. PMC7177559, F1

The phenylpropanoid pathway, modified according to previous studies [,]. 4CL, 4-hydroxycinnamoyl-CoA ligase; ANS, anthocyanidin synthase; C3H, p-coumarate 3-hydroxylase; C4H, cinnamate 4-hydroxylase; CAD, cinnamyl-alcohol dehydrogenase; CCoAOMT, caffeoyl-CoA O-methyltransferase; CCR, cinnamoyl-CoA reductase; CHI, halcone isomerase; CHS, chalcone synthase; COMT, caffeic/5-hydroxyferulic acid O-methyltransferase; DFR, dihydroflavonols reductase; F3′H, flavonol 3′-hydroxylase; F3H, flavanone 3-hydroxylase; F5H, ferulate 5-hydroxylase; FLS, flavonol synthase; FNSI, flavone synthase Ι; HCT, hydroxycinnamoyltransferase; PAL, phenylalanine ammonia lyase; S3H, SA 3-hydroxylase; S5H, SA 5-hydroxylase.

Text mining of the figure suggests these Homo sapiens genes: LYST, CHRDL1, CAD
